a 5'-end ribonucleotide-tRNA(His) (cpd42648) in ModelSEED biochemistry

Consumed in:
- ATP + H+ + a 5'-end ribonucleotide-tRNA(His) <=> PPi + a 5'-end adenosine-5'-diphospho-5'-ribonucleotide-tRNA(His) (rxn53722)
- H2O + ATP + GTP + a 5'-end ribonucleotide-tRNA(His) <=> 2 PPi + AMP + H+ + a 5'-end phospho-guanosine-ribonucleotide-tRNA(His) (rxn53724)